Organism: Marinobacter nauticus (strain ATCC 700491 / DSM 11845 / VT8) (Marinobacter aquaeolei)

Member: Elongation factor protein EfpL, gene efpL (Maqu_2909), UniProt A1U4R4
  Location: Cytoplasm
  Function: Involved in peptide bond synthesis. Alleviates ribosome stalling at di-proline-containing sequences; in rare cases stalled nascent peptides lacking di-Pro can also be rescued.
  Evidence for the pathway: by sequence model

Pathway: polypeptide chain elongation (protein biosynthesis) in Marinobacter nauticus (strain ATCC 700491 / DSM 11845 / VT8) (Marinobacter aquaeolei).
